Caption: Schematic representation of the regulation of the expression of ZNF638 in response to thermogenic cues. Shown are the possible molecular events leading to the induction of ZNF638 levels in response to thermogenic stimuli involving the cAMP/CREB-dependent pathway. Ac, adenylyl cyclase; CL, CL316,243; βAR, β-adrenergic receptor.
Paper: Transcriptional Regulation of ZNF638 in Thermogenic Cells by the cAMP Response Element Binding Protein in Male Mice. Luce Perie, et al. J Endocr Soc. 2019 Dec 1;3(12):2326-2340. PMC6855216, F6
Pathway figure: The regulation of the expression of ZNF638 in response to thermogenic cues
